Reaction: O-phosphonato-L-serine(2-) (CHEBI:57524) + 2-oxoglutarate(2-) (CHEBI:16810) => L-glutamate(1-) (CHEBI:29985) + 3-phosphonatooxypyruvate(3-) (CHEBI:18110)

Catalytic residues:
- Asp174 (Asp174 in PDB 1bjo chain A, CATH 3.40.640.10): electrostatic stabiliser, steric role
- Trp102 (Trp102 in PDB 1bjo chain A, CATH 3.40.640.10): electrostatic stabiliser, steric role
- Lys198 (Lys198 in PDB 1bjo chain A, CATH 3.40.640.10): covalent catalysis, proton shuttle (general acid/base)

Mechanism proposal 1 (rating 3 of 3): The first chemical step in the catalytic mechanism is the transfer, in the Michaelis complex, of a proton of the charged substrate amino group to the unprotonated imine nitrogen of the internal Schiff base, followed by nucleophilic attack of the substrate amino group on the C4’ carbon atom of the cofactor, resulting in formation of the external aldimine intermediate between PLP and the substrate. Subsequently, deprotonation of the alpha-carbon atom of the substrate followed by reprotonation at the C4′ carbon atom of PLP to produce the ketimine intermediate take place. Finally its hydrolysis to the oxo acid product and release of that complete the catalytic half-reaction.
Step 1. 
References: (PMID:8706854); (PMID:10024454); (PMID:22038178); (PMID:27102280)

The enzyme is phosphoserine transaminase (EC 2.6.1.52), M-CSA entry 424. Reference protein: serC (P23721) of Escherichia coli (strain K12).
A pyridoxal-phosphate-dependent enzyme. It catalyses the second step in the phosphorylated pathway of serine biosynthesis in Escherichia coli (the reversible conversion of 3-phosphohydroxypyruvate to phosphoserine). It also catalyses the third step in the biosynthesis of the coenzyme pyridoxal 5'-phosphate in E. coli (the reversible conversion of 3-hydroxy-2-oxo-4-phosphonooxybutanoate to phosphohydroxythreonine).
